Trpm8 (MGI:MGI:2181435)
Organism: Mus musculus
Type: Gene Ontology causal activity model

Annotated activities:
- Trpm8 has calcium channel activity [direct assay: PMID 12654248]
- Trpm8 has identical protein binding; input Trpm8 [physical interaction: PMID 17015441]
- Trpm8 acts causally upstream of or within response to cold [direct assay: PMID 12654248]
- Trpm8 acts causally upstream of or within thermoception [direct assay: PMID 12654248]
- Trpm8 acts causally upstream of or within calcium ion transport [direct assay: PMID 17015441]
- Trpm8 acts causally upstream of or within intracellular calcium ion homeostasis [direct assay: PMID 11893340]
- Trpm8 acts causally upstream of or within response to temperature stimulus [direct assay: PMID 11893340]
- Trpm8 has monoatomic ion channel activity [direct assay: PMID 15194687]
- Trpm8 has protein binding; input Tcaf3 [physical interaction: PMID 25559186]
- Trpm8 has protein binding; input Pirt [physical interaction: PMID 18455988]
Other statements:
- Trpm8 (located in external side of plasma membrane) [direct assay: PMID 17015441]
- Trpm8 (located in membrane) [direct assay: PMID 11893340]
- Trpm8 (located in membrane) [sequence similarity: PMID 12654248]
- Trpm8 (located in plasma membrane) [sequence orthology: PMID 25559186]